MNXR165620: 2-alkenal reductase [NAD(P)(+)]

Reaction: NADH + an alk-2-enal = an n-alkanal + NAD(+)
Not balanced or not checked.
EC numbers: 1.3.1.74 (2-alkenal reductase [NAD(P)(+)])

The same reaction in each source database:
- Rhea 13733: an n-alkanal + NAD(+) = an alk-2-enal + NADH + H(+)
